Regulated entity: PLAT
Type: protein
Organism: Homo sapiens
Identifier: P00750
Protein name: Tissue-type plasminogen activator

Curated causal relations that act on it:
Fibrin (complex: Fibrinogen) up-regulates PLAT (indirect).
  Evidence (PMID 1447176; Homo sapiens, blood plasma): The presence of fibrin greatly accelerates the activation of plasminogen by tPA and hence can exert a regulatory influence over plasminogen activation

PLG (Plasminogen) up-regulates the activity of PLAT by cleavage at Arg310 (QYSQPQFrIKGGLFA).
  Evidence (PMID 1447176; Homo sapiens, blood plasma): The conversion of plasminogen to plasmin can occur by several different mechanisms, but it appears that the most important in uiuo activator is tPA (2). tPA, M, = 70,000, is present in plasma as a single-chain serine protease, but proteolytic cleavage of the Agr275-Ile276 bond in tPA by plasmin yields a disulfide-linked two-chain enzyme

ATF2 (Cyclic AMP-dependent transcription factor ATF-2) increases the expression of PLAT by transcriptional regulation (indirect).
  Evidence (PMID 8647095; Homo sapiens, HeLa cell): We suggest that the mechanism for the transcriptional down-regulation of t-PA by PMA in HT-1080 cells requires CREB-1 binding to the t-PACRE while ATF-2, by associating with the same site, plays a role in PMA-mediated induction of t-PA in HeLa cells.

CREB1 (Cyclic AMP-responsive element-binding protein 1) represses the expression of PLAT by transcriptional regulation (indirect).
  Evidence (PMID 8647095; Homo sapiens, HT-1080 cell): We suggest that the mechanism for the transcriptional down-regulation of t-PA by PMA in HT-1080 cells requires CREB-1 binding to the t-PACRE while ATF-2, by associating with the same site, plays a role in PMA-mediated induction of t-PA in HeLa cells.